Sarcosine Up-Regulates Expression of Genes Involved in Cell Cycle Progression of Metastatic Models of Prostate Cancer
Sarcosine Up-Regulates Expression of Genes Involved in Cell Cycle Progression of Metastatic Models of Prostate Cancer. Zbynek Heger, et al. PLoS One. 2016;11(11):e0165830. PMC5100880, F6

Gene expression shifts are projected as comparison of sarcosine treated and non-treated prostate tumors. The genes highlighted in red were found up-regulated after the sarcosine treatment in both PCa xenografts. The pathway map is species-specific (Homo sapiens).

Candidate Homo sapiens genes, from OCR of the figure and alias matching: CDK2, BAD, PTEN, MDM2, BCL2, AR
